Pathway figure: Multifactorial Mechanism of Sarcopenia and Sarcopenic Obesity. Role of Physical Exercise, Microbiota and Myokines
Paper: Multifactorial Mechanism of Sarcopenia and Sarcopenic Obesity. Role of Physical Exercise, Microbiota and Myokines. Jan Bilski, et al. Cells. 2022 Jan;11(1):160. PMC8750433, F2
Text mining of the figure suggests these Homo sapiens genes: IGF1, MTOR, SMAD2, SMAD3, MST1
Text mining of the figure suggests these Mus musculus genes: Mtor, Smad2, Smad3, Mst1

Caption: Diagram illustrating myostatin, and IGF-1 pathway interactions. Myostatin’s effects require both Smad2 and Smad3, which block muscle differentiation. Smad2 and 3 activations are both required for myostatin’s inhibitory effects on Akt. IGF-1 released in response to exercise can counteract myostatin’s effects.
